Reaction: Dihydrozeatin + NADP(+) = trans-zeatin + H(+) + NADPH
Mass and charge balanced.

The same reaction in each source database:
- KEGG: Dihydrozeatin + NADP+ <=> Zeatin + NADPH + H+
- MetaCyc: NADP+ + dihydrozeatin = H+ + trans-zeatin + NADPH
- ModelSEED: NADP + Dihydrozeatin = NADPH + H+ + Zeatin

Names: dihydrozeatin:NADP oxidoreductase; R05702; dihydrozeatin:NADP+ oxidoreductase; zeatin reductase
EC numbers: 1.3.1.69 (zeatin reductase)
Source identifiers: KEGG R05702, MetaCyc ZEATIN-REDUCTASE-RXN, ModelSEED rxn03972
MetaNetX MNXR149281
